Pathway figure: S-mercuration of cellular proteins by MeHg and the MeHg detoxification pathway
Paper: The Role of the Keap1/Nrf2 Pathway in the Cellular Response to Methylmercury. Yoshito Kumagai, et al. Oxid Med Cell Longev. 2013;2013:848279. PMC3710591, F1
